Organism: Shewanella woodyi (strain ATCC 51908 / MS32)

Sub-pathway: 5-aminolevulinate from L-glutamyl-tRNA(Glu)
Step 1 of 2: Glutamyl-tRNA reductase, gene hemA (Swoo_3686), UniProt B1KDU4, EC 1.2.1.70
  (S)-4-amino-5-oxopentanoate + tRNA(Glu) + NADP(+) = L-glutamyl-tRNA(Glu) + NADPH + H(+) [RHEA:12344]
  Evidence for the pathway: by sequence model
Step 2 of 2: Glutamate-1-semialdehyde 2,1-aminomutase, gene hemL (Swoo_1171), UniProt B1KHF6, EC 5.4.3.8
  (S)-4-amino-5-oxopentanoate = 5-aminolevulinate [RHEA:14265]
  Cofactors: pyridoxal 5'-phosphate
  Location: Cytoplasm
  Evidence for the pathway: by sequence model

Sub-pathway: coproporphyrinogen-III from 5-aminolevulinate
Step 2 of 4: Porphobilinogen deaminase, gene hemC (Swoo_0483), UniProt B1KQC6, EC 2.5.1.61
  4 porphobilinogen + H2O = hydroxymethylbilane + 4 NH4(+) [RHEA:13185]
  Cofactors: dipyrromethane
  Function: Tetrapolymerization of the monopyrrole PBG into the hydroxymethylbilane pre-uroporphyrinogen in several discrete steps.
  Evidence for the pathway: by sequence model
Step 4 of 4: Uroporphyrinogen decarboxylase, gene hemE (Swoo_0287), UniProt B1KN91, EC 4.1.1.37
  uroporphyrinogen III + 4 H(+) = coproporphyrinogen III + 4 CO2 [RHEA:19865]
  Location: Cytoplasm
  Evidence for the pathway: by sequence model

Sub-pathway: protoporphyrinogen-IX from coproporphyrinogen-III (O2 route)
Step 1 of 1: Oxygen-dependent coproporphyrinogen-III oxidase, gene hemF (Swoo_0045), UniProt B1KCX1, EC 1.3.3.3
  coproporphyrinogen III + O2 + 2 H(+) = protoporphyrinogen IX + 2 CO2 + 2 H2O [RHEA:18257]
  Cofactors: a divalent metal cation
  Location: Cytoplasm
  Function: Involved in the heme biosynthesis. Catalyzes the aerobic oxidative decarboxylation of propionate groups of rings A and B of coproporphyrinogen-III to yield the vinyl groups in protoporphyrinogen-IX.
  Evidence for the pathway: by sequence model

Pathway: protoporphyrin-IX biosynthesis (porphyrin-containing compound metabolism) in Shewanella woodyi (strain ATCC 51908 / MS32).
